NTO1 (SGD:S000006235)
GO-CAM causal activity model. Organism: Saccharomyces cerevisiae S288C.

Annotated activities:
- NTO1 has histone H3K36me3 reader activity [PMID 17142463]
- NTO1 acts in chromatin remodeling [PMID 17157260]
- NTO1 has zinc ion binding [PMID 30358795]
Other statements:
- NTO1 (located in cytoplasm) [PMID 14562095]
- NTO1 (located in nucleus) [PMID 14562095]
- NTO1 (part of NuA3 histone acetyltransferase complex) [PMID 17157260]
- NTO1 (part of NuA3a histone acetyltransferase complex) [PMID 25104842]
- NTO1 (part of NuA3b histone acetyltransferase complex) [PMID 25104842]